Organism: Mus musculus
Source: CORUM
Purification: coimmunoprecipitation;  pull down
Reference: PMID 17057644

Subunits (2):
- Cdh5 (cadherin 5): Cadherin-5 
- Pard3 (par-3 family cell polarity regulator): Partitioning defective 3 homolog

Complex: PAR-3-VE-cadherin complex, endothelial
Complex isolated from microvascular endothelial monolayers from mouse myocardium (myEnd). Transient transfection experiments confirmed that the recruitment of PAR-3 by VE-cadherin in living cells is mediated through the PDZ-domain-binding motif of VE-cadherin and PDZ domain 3 of PAR-3.
Functions: anisotropic cell growth; cell-cell junction assembly
